Aminomethyltransferase, mitochondrial (gene AMT, UniProt P48728, HMDBP00688, locus 3p21.2-p21.1); also called GCVT, Glycine cleavage system T protein

Organism: Homo sapiens
Type: enzyme
EC: 2.1.2.10
Location: Mitochondrion
General function: Involved in aminomethyltransferase activity
Specific function: The glycine cleavage system catalyzes the degradation of glycine.
Domains: GCV_T (PF01571), GCV_T_C (PF08669)

Reactions:
[Protein]-S(8)-aminomethyldihydrolipoyllysine + Tetrahydrofolic acid = [protein]-dihydrolipoyllysine + 5,10-Methylene-THF+Ammonia (experimental data)
reaction R01221 (experimental data)
reaction R02300 (experimental data)
S-Aminomethyldihydrolipoylprotein + Tetrahydrofolic acid = Dihydrolipoylprotein + 5,10-Methylene-THF+Ammonia (experimental data; R04125)

Associated metabolites:
Ammonia; Tetrahydrofolic acid; Folinic acid; 5,10-Methenyltetrahydrofolic acid; 5,10-Methylene-THF; Glycine; NAD; NADH; Carbon dioxide; Water; Hydrogen Ion

Pathways:
3-Phosphoglycerate dehydrogenase deficiency (SMP00721); Dihydropyrimidine Dehydrogenase Deficiency (DHPD) (SMP00179); Dimethylglycine Dehydrogenase Deficiency (SMP00484); Dimethylglycine Dehydrogenase Deficiency (SMP00242); Glycine, serine and threonine metabolism (map00260); Glycine, serine and threonine metabolism (map00260); Hyperglycinemia, non-ketotic (SMP00485); Nitrogen metabolism (map00910); Non Ketotic Hyperglycinemia (SMP00223); One carbon pool by folate (map00670); Sarcosinemia (SMP00244)

Gene Ontology:
Biological process: glycine catabolic process
Cellular component: mitochondrion
Component: cytoplasm; intracellular part; cell part
Function: transferase activity, transferring one-carbon groups; methyltransferase activity; aminomethyltransferase activity; transferase activity; catalytic activity
Molecular function: transaminase activity; aminomethyltransferase activity
Process: metabolic process; cellular metabolic process; cellular amino acid and derivative metabolic process; serine family amino acid metabolic process; glycine metabolic process; glycine catabolic process; cellular amino acid metabolic process

References:
PMID 14702039, PMID 7916605, PMID 8188235, PMID 8005589, PMID 9600239, PMID 9621520, PMID 10873393, PMID 11286506